Organism: Arabidopsis thaliana
Source: PlantGSEA

Genes (14):
AT1G04800, AT1G11850, AT1G23205, AT2G10940, AT4G28780, AT4G38950, AT5G45670, FLA2, FLS1, GER3, KCS8, LTL1, MLP423, SBT1.3

Genes less than 5 x less expressed in esk1-5 than in wild type (ratio < 2,5) and weakly expressed in wild type (File 1 PubmedID:19061521)

Set: BOUCHABKE-COUSSA_ESK1-5/WT(RATIO<25)_UP_WT_DN
Background Drought is a major social and economic problem resulting in huge yield reduction in the field. Today's challenge is to develop plants with reduced water requirements and sTable yields in fluctuating environmental conditions. Arabidopsis thaliana is an excellent model for identifying potential targets for plant breeding. Drought tolerance in the field was successfully conferred to crops by transferring genes from this model species. While involved in a plant genomics programme, which aims to identify new genes responsible for plant response to abiotic stress, we identified ESKIMO1 as a key gene involved in plant water economy as well as cold acclimation and salt tolerance. Esults All esk1 mutants were more tolerant to freezing, after acclimation, than their wild type counterpart. esk1 mutants also showed increased tolerance to mild water deficit for all traits measured. The mutant's improved tolerance to reduced water supply may be explained by its lower transpiration rate and better water use efficiency (WUE), which was assessed by carbon isotope discrimination and gas exchange measurements. esk1 alleles were also shown to be more tolerant to salt stress. Transcriptomic analysis of one mutant line and its wild-type background was carried out. Under control watering conditions a number of genes were differentially expressed between the mutant and the wild type whereas under mild drought stress this list of genes was reduced. Among the genes that were differentially expressed between the wild type and mutant, two functional categories related to the response to stress or biotic and abiotic stimulus were over-represented. Under salt stress conditions, all gene functional categories were represented equally in both the mutant and wild type. Based on this transcriptome analysis we hypothesise that in control conditions the esk1 mutant behaves as if it was exposed to drought stres. Conclusion Overall our findings suggest that the ESKIMO1 gene plays a major role in plant response to water shortage and in whole plant water economy. Further experiments are being undertaken to eluciDate the function of the ESKIMO1 protein and the way it modulates plant water uptake.
Authors: Liming Lai and Xijin Ge
Collection: Literature
